# T-box(Ala) regulon

Organism: Leuconostoc mesenteroides subsp. mesenteroides ATCC 8293
Source: RegPrecise 3
Regulator type: RNA regulatory element
Size: 1 genes in 1 operons
Method: comparative genomics reconstruction; positions are relative to the first gene's start codon

Regulated operons:
- alaS. Element: TAATGATTAGGAATT... at -249 (score 52). Genes: alaS (LEUM_0556): Alanyl-tRNA synthetase (EC 6.1.1.7).

Biological process: Amino acid metabolism
Effector: Ala-tRNA
Regulator family: RF00230
Regulog: T-box(Ala) - Lactobacillaceae
